Pathway: L-methionine biosynthesis via salvage pathway
Organism: Leishmania infantum

Class: Amino-acid biosynthesis

Sub-pathway: L-methionine from S-methyl-5-thio-alpha-D-ribose 1-phosphate
Step 1 of 6: Methylthioribose-1-phosphate isomerase, gene LinJ36.0740, UniProt A4ICE5, EC 5.3.1.23
  5-(methylsulfanyl)-alpha-D-ribose 1-phosphate = 5-(methylsulfanyl)-D-ribulose 1-phosphate [RHEA:19989]
  Location: Cytoplasm. Nucleus
  Function: Catalyzes the interconversion of methylthioribose-1-phosphate (MTR-1-P) into methylthioribulose-1-phosphate (MTRu-1-P).
  Evidence for the pathway: by sequence model
Step 2 of 6: Probable methylthioribulose-1-phosphate dehydratase, gene LinJ28.1900, UniProt A4I3R0, EC 4.2.1.109
  5-(methylsulfanyl)-D-ribulose 1-phosphate = 5-methylsulfanyl-2,3-dioxopentyl phosphate + H2O [RHEA:15549]
  Cofactors: Zn(2+)
  Location: Cytoplasm
  Function: Catalyzes the dehydration of methylthioribulose-1-phosphate (MTRu-1-P) into 2,3-diketo-5-methylthiopentyl-1-phosphate (DK-MTP-1-P).
  Evidence for the pathway: by sequence model
Step 5 of 6: Acireductone dioxygenase, gene LINJ_20_0980, UniProt A4HYT9, EC 1.13.11.54, 1.13.11.53
  1,2-dihydroxy-5-(methylsulfanyl)pent-1-en-3-one + O2 = 4-methylsulfanyl-2-oxobutanoate + formate + 2 H(+) [RHEA:24504]
  1,2-dihydroxy-5-(methylsulfanyl)pent-1-en-3-one + O2 = 3-(methylsulfanyl)propanoate + CO + formate + 2 H(+) [RHEA:14161]
  Cofactors: Fe(2+), Ni(2+)
  Location: Cytoplasm. Nucleus
  Function: Catalyzes 2 different reactions between oxygen and the acireductone 1,2-dihydroxy-3-keto-5-methylthiopentene (DHK-MTPene) depending upon the metal bound in the active site. Fe-containing acireductone dioxygenase (Fe-ARD) produces formate and 2-keto-4-methylthiobutyrate (KMTB), the alpha-ketoacid precursor of methionine in the methionine recycle pathway. Ni-containing acireductone dioxygenase (Ni-ARD) produces methylthiopropionate, carbon monoxide and formate, and does not lie on the methionine recycle pathway.
  Evidence for the pathway: by sequence model
